Reaction: Phosphate + Nicotinate D-ribonucleoside <-> alpha-D-Ribose 1-phosphate + Nicotinate (SABIO-RK)